Organism: Cupriavidus metallidurans (strain ATCC 43123 / DSM 2839 / NBRC 102507 / CH34) (Ralstonia metallidurans)

Member: Phosphomethylpyrimidine synthase, gene thiC (Rmet_0162), UniProt Q1LS28, EC 4.1.99.17
  5-amino-1-(5-phospho-beta-D-ribosyl)imidazole + S-adenosyl-L-methionine = 4-amino-2-methyl-5-(phosphooxymethyl)pyrimidine + CO + 5'-deoxyadenosine + formate + L-methionine + 3 H(+) [RHEA:24840]
  Cofactors: [4Fe-4S] cluster
  Evidence for the pathway: by sequence model
Member: Thiazole synthase, gene thiG (Rmet_0165), UniProt Q1LS25, EC 2.8.1.10
  [ThiS sulfur-carrier protein]-C-terminal-Gly-aminoethanethioate + 2-iminoacetate + 1-deoxy-D-xylulose 5-phosphate = [ThiS sulfur-carrier protein]-C-terminal Gly-Gly + 2-[(2R,5Z)-2-carboxy-4-methylthiazol-5(2H)-ylidene]ethyl phosphate + 2 H2O + H(+) [RHEA:26297]
  Location: Cytoplasm
  Evidence for the pathway: by sequence model

Pathway: thiamine diphosphate biosynthesis (cofactor biosynthesis) in Cupriavidus metallidurans (strain ATCC 43123 / DSM 2839 / NBRC 102507 / CH34) (Ralstonia metallidurans).
